Candidate Homo sapiens genes, from OCR of the figure and alias matching: RIPK1, FADD, CAPS, RIPK3, MLKL, ZBP1, TAB2

Caption: The RIPK1/RIPK3/MLKL signaling pathway is involved in tumor cells through Complex I (TRADD, TRAF, cIAPs, LUBA and RIPK1) and Complex IIa(TRADD1, RIPK1,FADD, and pro-caspase 8) induces apoptosis, necroptosis and prevents PANoptosis through Complex IIb (RIPK1, RIPK3, MLKL). Phosphorylated MLKL can promote mitochondrial ROS generation, which induces NETosis and ferroptosis. Ubiquitinated RIPK3 can inhibit this process while inducing autophagy. Phosphorylated RIPK1 can also induce autophagy, which can promote the reduction of ROS production and NADPH production, thereby inducing anoikis
Paper: Specific signaling pathways mediated programmed cell death in tumor microenvironment and target therapies. Chengpeng Sun, et al. Discov Oncol. 2025 Dec;16(NA). PMC12084487, F2
Pathway figure: Specific signaling pathways mediated programmed cell death in tumor microenvironment and target therapies
